Operon: rpsT
Species: Escherichia coli K-12 MG1655
Database: RegulonDB 14.5
Location: 20815-21078, reverse strand
Promoter sequences: the transcription start is the capital letter

Genes in order:
1. rpsT (b0023): 30S ribosomal subunit protein S20

Transcription units:
- rpsT, from promoter rpsTp1, start -132 from rpsT, sequence tgctgcaatttttatcgcggaaaagctgtattcacaccccgcaagctggtagaatcctgcGccatcactacgtaacgagtg; repressed by DksA-ppGpp; ends at a mapped terminator. Strong evidence, PMID 1370457, 2429258, 9642084.
- rpsT, from promoter rpsTp2, start -42 from rpsT, sequence taacggcgcttatttgcacaaatccattgacaaaagaaggctaaaagggcatattcctcgGcctttgaattgtccatatag; repressed by DksA-ppGpp; ends at a mapped terminator. Strong evidence, PMID 1370457, 2429258, 9642084.
